Reaction: H2O + N-Benzoyl-L-tyrosine ethyl ester <-> Ethanol + N-Benzoyl-L-tyrosine (SABIO-RK)

Bacillus alcalophilus: Serine endopeptidases (EC 3.4.21), P27693. Source: Kinetic and molecular properties of Bacillus subtilis IBTC-3 subtilisin (PMID 15649780).
  H2O + N-Benzoyl-L-tyrosine ethyl ester => N-Benzoyl-L-tyrosine + Ethanol; rate law Michaelis-Menten; pH 8, 30 °C; Km(N-Benzoyl-L-tyrosine ethyl ester) 0.00022 M, kcat/Km(N-Benzoyl-L-tyrosine ethyl ester) 1.04e+05 M^-1 s^-1, concentration(N-Benzoyl-L-tyrosine ethyl ester) 5e-05 to 0.00075 M, concentration(unknown compound) 1e-11 mol, kcat 22.84 s^-1
Bacillus subtilis: subtilisin (EC 3.4.21.62). Source: Kinetic and molecular properties of Bacillus subtilis IBTC-3 subtilisin (PMID 15649780).
  N-Benzoyl-L-tyrosine ethyl ester + H2O => Ethanol + N-Benzoyl-L-tyrosine; rate law Michaelis-Menten; pH 8, 30 °C; Km(N-Benzoyl-L-tyrosine ethyl ester) 0.00039 M, kcat/Km(N-Benzoyl-L-tyrosine ethyl ester) 4.54e+04 M^-1 s^-1, concentration(N-Benzoyl-L-tyrosine ethyl ester) 5e-05 to 0.00075 M, kcat 17.7 s^-1, concentration(unknown compound) 3e-11 mol
Homo sapiens: carboxypeptidase C (EC 3.4.16.5), CTSA (P10619). Source: A peptidase in human platelets that deamidates tachykinins. Probable identity with the lysosomal protective protein (PMID 1694176).
  H2O + N-Benzoyl-L-tyrosine ethyl ester => Ethanol + N-Benzoyl-L-tyrosine; tissue platelet; pH 7, 37 °C; concentration(N-Benzoyl-L-tyrosine ethyl ester) 5e-05 to 0.001 M, kcat/Km(N-Benzoyl-L-tyrosine ethyl ester) 3.05e+06 M^-1 s^-1, Km(N-Benzoyl-L-tyrosine ethyl ester) 0.00017 M, kcat 519.3 s^-1